Protein complexes predicted from mass spectrometry experiments, hu.MAP 3.0, confidence level 2 of 6 (1 is the highest)
Organism: Homo sapiens
Each line gives the genes, then the name.

SYCE3, PEX11B, CENPE, CAMSAP2, PKN1, MAP3K15 -> Complex 06669.1
TNNC2, CD300C -> Complex 06670.1
HNRNPDL, HNRNPL, HNRNPA3, ILF3, SAFB, ZNF326, RBMXL1, RALY -> Complex 06671.1
SYNGR2, SLC34A2, ST3GAL1, CMTM4, PARP16, SLC30A7, PCDH10 -> Complex 06672.1
GRK6, RUFY3, RUFY1 -> Complex 06673.1
CPLX1, PPID, CPLX2, ANKRD13C -> Complex 06674.1
FGA, FGB -> Complex 06675.1
TNFRSF10A, TNFRSF10B, IFNGR1, PTPRS, UGCG, IL20RB, KCNE4, NDFIP1, SYT11 -> Complex 06676.1
LTN1, EME1 -> Complex 06677.1
ZNF593, TNFRSF13B, CLPX, SCAF4, RBM26, RNF220, BNC2, RBM23, ZNF579, ZNF524, MBD6, ZFP91, BAG1, LSM14B, YY1AP1, RBM27, SS18L2, MAGED2, FAF1, POLDIP2, NEUROG3, CHCHD2 -> Complex 06678.1
OSM, IL6ST, C5orf22 -> Complex 06679.1
PRRC2A, G3BP1, GIGYF2 -> Complex 06680.1
QPCT, TMEM45B, ERP27 -> Complex 06681.1
ACAA2, RSAD1 -> Complex 06682.1
TRIM28, ZNF124, ZNF674, KRABD4, KRABD5, ZNF649 -> Complex 06683.1
GADD45B, MAP3K4 -> Complex 06684.1
BLVRB, GMPS, PTPN11 -> Complex 06685.1
GRTP1, PPTC7, RTN4IP1, TRMT2B -> Complex 06686.1
PDE4A, PDE4D -> Complex 06687.1
TFCP2, UBP1 -> Complex 06688.1
MAGEB16, MAGEA4, P43362, UVSSA, SAXO6, TSPYL4 -> Complex 06689.1
ELL2, CCNT1, CCNT2, MLLT3, CDK9, AFF1, ELL, MLLT1, EAF2, EAF1, ELL3, AFF4, ICE1 -> Complex 06690.1
PLXDC2, B4GALNT4, INSL5 -> Complex 06691.1
EPM2AIP1, RAB24 -> Complex 06692.1
HSD3B1, HSD3B2, MTHFR, TMEM38A -> Complex 06693.1
STRBP, DICER1 -> Complex 06694.1
PPFIA3, FECH, PPP2R1A, PPP4C, PPP2CB, PPP2CA, IGBP1, FOXC1, PPFIA1, SERTAD2, PPP2R5D, CCDC6, SGO2, SGO1, IER5, ANKLE2, PPP4R1, PABIR1, FOXC2, IER2, PRR14, SERTAD4, TBCCD1, PPP2R2C, PPME1 -> Complex 06695.1
TMEM267, CCL14, AMZ2, KCNV2 -> Complex 06696.1
ELAPOR2, PROM1, SIGLECL1, APH1A, MDFIC, ENPP5 -> Complex 06697.1
GCK, HK2, HK3 -> Complex 06698.1
TTLL9, CCT6B -> Complex 06699.1
NR0B2, OXSM -> Complex 06700.1
TRIM32, SEC23IP -> Complex 06701.1
AMH, FHL3, HIPK1, RHBDF1, MRTFB, THSD7A -> Complex 06702.1
BLZF1, GORASP2, TMED7 -> Complex 06703.1
TM4SF18, CD320 -> Complex 06704.1
KLK1, HIGD2A -> Complex 06705.1
SOCS2, SOCS7, SOCS5, LRRC28, SOCS4, ASB13, CUL5, PCMTD1, TULP4, PCMTD2, RNF7, ASB1, WSB1 -> Complex 06706.1
MEIOC, POLQ, SMTN, CEP70, TRIM52, INVS -> Complex 06707.1
TUFM, GFM2 -> Complex 06708.1
